EC 1.13.11.20: cysteine dioxygenase

Class: Oxidoreductases (EC 1.-.-.-) > Acting on single donors with incorporation of molecular oxygen (oxygenases). The oxygen incorporated need not be derived from O2 (EC 1.13.-.-) > With incorporation of two atoms of oxygen (EC 1.13.11.-)
Reaction catalysed:
- L-cysteine + O2 = 3-sulfino-L-alanine + H(+)
Rhea reactions: L-cysteine + O2 = 3-sulfino-L-alanine + H(+) (RHEA:20441)
Cofactors recorded on its proteins: Fe cation (12), Fe(2+) (7), Ni(2+) (6), Zn(2+) (6)
Pathways recorded on its proteins:
- Organosulfur biosynthesis; taurine biosynthesis; hypotaurine from L-cysteine (9)

Swiss-Prot proteins (19 in 15 organisms):
- Ajellomyces capsulatus (strain G186AR / H82 / ATCC MYA-2454 / RMSCC 2432) (Darling's disease fungus) (Histoplasma capsulatum): CDO1 (Q5RLY7)
- Arabidopsis thaliana (Mouse-ear cress): PCO1 (Q9LXG9), PCO2 (Q8LGJ5), PCO3 (Q1G3U6), PCO4 (Q9SJI9), PCO5 (Q9LXT4)
- Bacillus subtilis (strain 168): cdoA (O32085)
- Bos taurus (Bovine): CDO1 (Q3SZU4)
- Caenorhabditis briggsae: cdo-1 (Q60TI7)
- Caenorhabditis elegans: cdo-1 (Q20893)
- Candida albicans (strain SC5314 / ATCC MYA-2876) (Yeast): CDG1 (Q5A3Z5)
- Danio rerio (Zebrafish) (Brachydanio rerio): cdo1 (Q6NWZ9)
- Homo sapiens (Human): CDO1 (Q16878)
- Mus musculus (Mouse): Cdo1 (P60334)
- Pongo abelii (Sumatran orangutan) (Pongo pygmaeus abelii): CDO1 (Q5RBQ7)
- Rattus norvegicus (Rat): Cdo1 (P21816)
- Schistosoma japonicum (Blood fluke): CDO (Q9U8F1)
- Trichophyton mentagrophytes (Arthroderma benhamiae): CDO1 (D1MF76)
- Trichophyton mentagrophytes (strain ATCC MYA-4681 / CBS 112371) (Arthroderma benhamiae): CDO1 (D4AN26)
